Reaction: H2O + Methyl indole-3-acetate <-> Methanol + Indole-3-acetate (SABIO-RK)

Arabidopsis thaliana: carboxylesterase (EC 3.1.1.1), MES17 (Q9SG92). Source: Inactive methyl indole-3-acetic acid ester can be hydrolyzed and activated by several esterases belonging to the AtMES esterase family of Arabidopsis (PMID 18467465).
  H2O + Methyl indole-3-acetate => Indole-3-acetate + Methanol; rate law Michaelis-Menten; recombinant; pH 7.5, 22 °C; kcat 0.18 s^-1, Km(Methyl indole-3-acetate) 1.3e-05 M